L-cysteine(out) + Na(+)(out) + H(+)(in) = L-cysteine(in) + Na(+)(in) + H(+)(out)
Rhea reaction RHEA:71171

Left side:
- L-cysteine [L-cysteine zwitterion] (outside): CHEBI:35235; formula C3H7NO2S, charge 0; SMILES [NH3+][C@@H](CS)C(=O)[O-]
- Na(+) [sodium(1+)] (outside): CHEBI:29101; formula Na, charge 1; SMILES [Na+]
- H(+) [hydron] (inside): CHEBI:15378; formula H, charge 1; SMILES [H+]
Right side:
- L-cysteine [L-cysteine zwitterion] (inside): CHEBI:35235; formula C3H7NO2S, charge 0; SMILES [NH3+][C@@H](CS)C(=O)[O-]
- Na(+) [sodium(1+)] (inside): CHEBI:29101; formula Na, charge 1; SMILES [Na+]
- H(+) [hydron] (outside): CHEBI:15378; formula H, charge 1; SMILES [H+]
Reaction SMILES (left to right): [NH3+][C@@H](CS)C(=O)[O-].[Na+].[H+]>>[NH3+][C@@H](CS)C(=O)[O-].[Na+].[H+]
Status: approved, transport across a membrane, chemically balanced.

Enzymes curated in Swiss-Prot (4 proteins, 4 organisms):
- Rattus norvegicus (Rat): Slc38a5, Sodium-coupled neutral amino acid transporter 5 (A2VCW5; physiological direction left-to-right and right-to-left; experimental; PMID:22821889)
- Bos taurus (Bovine): SLC38A5, Sodium-coupled neutral amino acid transporter 5 (Q5E9S9; physiological direction left-to-right and right-to-left; by similarity)
- Homo sapiens (Human): SLC38A5, Sodium-coupled neutral amino acid transporter 5 (Q8WUX1; physiological direction left-to-right and right-to-left; by similarity)
- Mus musculus (Mouse): Slc38a5, Sodium-coupled neutral amino acid transporter 5 (Q3U1J0; physiological direction left-to-right and right-to-left; by similarity)

Literature: PMID:22821889
